Valine, leucine and isoleucine biosynthesis in Lactococcus lactis
Subsystem of Koduru2022 - Lactococcus lactis subsp. lactis IL1403 (BioModels MODEL2210190010), a genome-scale metabolic model of Lactococcus lactis. It holds 12 reactions and 6 genes.

1. isoleucine transaminase, EC 2.6.1.42
   2_Oxoglutarate + L_Isoleucine <-> S 3 Methyl 2 oxopentanoate + L_Glutamate  (cytoplasm)
   Genes: COBRAProtein314 [L0086]

2. 2 hydroxy 3 methylpentanoate dehydrogenase, EC 1.1.1.1
   S 3 Methyl 2 oxopentanoate + H + Nicotinamide adenine dinucleotide reduced <-> 2 hydroxy 3 methyl pentanoate + NAD+  (cytoplasm)
   Genes: COBRAProtein1 [L0080]

3. leucine transaminase, EC 2.6.1.6
   2_Oxoglutarate + L_Leucine <-> 4 Methyl 2 oxopentanoate + L_Glutamate  (cytoplasm)
   Genes: COBRAProtein314 [L0086]

4. L 2 hydroxyisocaproate dehydrogenase, EC 1.1.1.1
   4 Methyl 2 oxopentanoate + H + Nicotinamide adenine dinucleotide reduced <-> L 2 hydroxyisocaproate + NAD+  (cytoplasm)
   Genes: COBRAProtein1 [L0080]

5. 3-isopropylmalate dehydrogenase, EC 1.1.1.85
   3-Carboxy-4-methyl-2-oxopentanoate + H <-> 4 Methyl 2 oxopentanoate + CO2  (cytoplasm)
   Genes: COBRAProtein308 [L71075]

6. valine transaminase, EC 2.6.1.42
   2_Oxoglutarate + L_Valine <-> 3 Methyl 2 oxobutanoate + L_Glutamate  (cytoplasm)
   Genes: COBRAProtein314 [L0086]

7. 2 hydroxy 3 methylbutanoate dehydrogenase, EC 1.1.1.1
   3 Methyl 2 oxobutanoate + H + Nicotinamide adenine dinucleotide reduced <-> 2 hydroxy 3 methyl butanoate + NAD+  (cytoplasm)
   Genes: COBRAProtein1 [L0080]

8. 2 isopropylmalate hydratase, EC 4.2.1.33
   2_Isopropylmaleate + H2O <-> 3 Carboxy 3 hydroxy 4 methylpentanoate  (cytoplasm)
   Genes: COBRAProtein318 [L0076] and COBRAProtein317 [L0075]

9. ketol acid reductoisomerase 2 Acetolactate, EC 1.1.1.86
   S 2 Aceto 2 hydroxybutanoate + H + Nicotinamide adenine dinucleotide phosphate reduced <-> R 2 3 Dihydroxy 3 methylpentanoate + NADP+  (cytoplasm)
   Genes: COBRAProtein1 [L0080]

10. Dihydroxy acid dehydratase 2 3 dihydroxy 3 methylpentanoate, EC 4.2.1.9
   R 2 3 Dihydroxy 3 methylpentanoate -> S 3 Methyl 2 oxopentanoate + H2O  (cytoplasm)
   Genes: COBRAProtein170 [L0077]

11. 3-isopropylmalate dehydrogenase, EC 1.1.1.85
   3 Carboxy 2 hydroxy 4 methylpentanoate + NAD+ <-> 3-Carboxy-4-methyl-2-oxopentanoate + H + Nicotinamide adenine dinucleotide reduced  (cytoplasm)
   Genes: COBRAProtein308 [L71075]

12. (2R,3S)-3-methylmalate:NAD+ oxidoreductase
   D-erythro-3-Methylmalate + NAD+ <-> 2_Oxobutanoate + CO2 + Nicotinamide adenine dinucleotide reduced  (cytoplasm)
   Genes: COBRAProtein308 [L71075]